In silico and gene expression analysis of the acute inflammatory response of gilthead seabream (Sparus aurata) after subcutaneous administration of carrageenin
In silico and gene expression analysis of the acute inflammatory response of gilthead seabream (Sparus aurata) after subcutaneous administration of carrageenin. Jose Carlos Campos-Sánchez, et al. Fish Physiol Biochem. 2021;47(5):1623-1643. PMC8478728, F9

Proposed schematic inflammatory model of carrageenin–transduction pathway for acidophilic granulocytes in the skin of gilthead seabream. The + and − symbols represent induction and repression interactions, respectively
